Organism: Mus musculus
Source: MitoCarta3.0 (Rath et al. 2021, PMID:33174596)

Members (3):
- Agk (acylglycerol kinase): (inner membrane)
- Timm22 (translocase of inner mitochondrial membrane 22): (inner membrane)
- Timm29 (translocase of inner mitochondrial membrane 29): (inner membrane)

Mitochondrial pathway: TIM22 carrier pathway
Parent terms: is a Protein import and sorting
